Relations of Homo sapiens KMO in Comparative Toxicogenomics Database, through Pathway Commons
Gene-to-gene relations here were derived automatically, often by joining two papers through a shared chemical. They need not mean that one gene acts on the other.

KMO has its expression controlled by INS [PMID 28628672]; PIK3CA [PMID 20453058].
KMO is affected by 2,3,7,8-tetrachlorodibenzodioxine [PMID 16054898, 18796159, 19692669, 21215274, 31511937]; 3-isobutyl-1-methyl-7H-xanthine [PMID 28628672]; Lasiocarpine [PMID 32234424]; N(alpha)-methyl-L-tryptophan [PMID 31054353]; N-Nitrosopyrrolidine [PMID 32234424]; O-methyleugenol [PMID 32234424]; Rosiglitazone [PMID 25572481]; aflatoxin B1 [PMID 19770486, 22100608, 27153756]; all-trans-retinoic acid [PMID 33167477]; amphotericin B [PMID 28534445]; benzo[a]pyrene [PMID 32234424]; bisphenol A [PMID 28628672, 31601247]; bosentan [PMID 29761207]; calcitriol [PMID 16002434]; crocidolite asbestos [PMID 25351596]; cyclosporin A [PMID 19770486, 27989131]; dexamethasone [PMID 28628672]; diallyl disulfide [PMID 36758788]; indometacin [PMID 28628672]; nickel atom [PMID 23195993, 24084258, 25583101]; paracetamol [PMID 21420995]; perfluorohexanesulfonic acid [PMID 25812627]; perfluorononanoic acid [PMID 25812627, 32588087]; silicon dioxide [PMID 25351596]; sodium arsenite [PMID 29361514, 34032870].
KMO is affected by valproic acid [PMID 29154799].